enabled by mpst Drer
Organism: Danio rerio
Type: Gene Ontology causal activity model

Activities:
1. 3-mercaptopyruvate sulfurtransferase activity, enabled by mpst [direct assay: PMID 32079278]

Gene products: mpst